MNXR129856: glutathione peroxidase

Reaction: glutathione disulfide (MNXM1371191) + tert-butanol (MNXM22008) + H2O (WATER) = glutathione (MNXM490899) + tert-butyl hydroperoxide (MNXM9135)
Not balanced or not checked.
Compounds:
- glutathione disulfide (MNXM1371191; chebi:58297), C20H30N6O12S2, charge -2, SMILES [NH3+][C@@H](CCC(=O)N[C@@H](CSSC[C@H](NC(=O)CC[C@H]([NH3+])C(=O)[O-])C(=O)NCC(=O)[O-])C(=O)NCC(=O)[O-])C(=O)[O-]
- tert-butanol (MNXM22008; chebi:45895), C4H10O, charge 0, SMILES CC(C)(C)O
- H2O (WATER; mnx:WATER), H2O, charge 0, SMILES [H]O[H]
- glutathione (MNXM490899; chebi:57925), C10H16N3O6S, charge -1, SMILES [NH3+][C@@H](CCC(=O)N[C@@H](CS)C(=O)NCC(=O)[O-])C(=O)[O-]
- tert-butyl hydroperoxide (MNXM9135; chebi:64090), C4H10O2, charge 0, SMILES CC(C)(C)OO
EC numbers: 1.11.1.9 (glutathione peroxidase)

The same reaction in each source database:
- SABIO-RK 10590: Reduced glutathione + t-Butylhydroperoxide = H2O + Oxidized glutathione + t-Butanol
